Reaction catalysed:
- (1R,4R)-camphor + NADPH + O2 + H(+) = (+)-6-exo-hydroxycamphor + NADP(+) + H2O
Rhea reactions: (1R,4R)-camphor + NADPH + O2 + H(+) = (+)-6-exo-hydroxycamphor + NADP(+) + H2O (RHEA:33043)

This is EC 1.14.13.161, (+)-camphor 6-exo-hydroxylase.
Other names: (+)-camphor 6-hydroxylase
Class: Oxidoreductases (EC 1.-.-.-) > Acting on paired donors, with incorporation or reduction of molecular oxygen. The oxygen incorporated need not be derived from O2 (EC 1.14.-.-) > With NADH or NADPH as one donor, and incorporation of one atom of oxygen (EC 1.14.13.-)
Comments:
- A cytochrome P450 monooxygenase isolated from Salvia officinalis (sage).
- Involved in the catabolism of camphor in senescent tissue.
